Pathway: alpha-ribazole biosynthesis
Organism: Rhizobium meliloti (strain 1021) (Ensifer meliloti) (Sinorhizobium meliloti)

Class: Nucleoside biosynthesis

Sub-pathway: alpha-ribazole from 5,6-dimethylbenzimidazole
Step 1 of 2: Nicotinate-nucleotide--dimethylbenzimidazole phosphoribosyltransferase, gene cobT (R01884), UniProt Q92P98, EC 2.4.2.21
  5,6-dimethylbenzimidazole + nicotinate beta-D-ribonucleotide = alpha-ribazole 5'-phosphate + nicotinate + H(+) [RHEA:11196]
  Function: Catalyzes the synthesis of alpha-ribazole-5'-phosphate from nicotinate mononucleotide (NAMN) and 5,6-dimethylbenzimidazole (DMB).
  Evidence for the pathway: by sequence model
